Defective SLC5A5 causes thyroid dyshormonogenesis 1 (TDH1)

Organism: Homo sapiens
Source: Reactome R-HSA-5619096

Part of: SLC transporter disorders

Human SLC5A5 encodes the Na+/I- symporter NIS which is localised in the basolateral membrane of thyrocytes facing the bloodstream where it mediates iodide accumulation into these cells. Defects in SLC5A5 can cause hyroid dyshormonogenesis 1 (TDH1; MIM:274400), a disorder characterised by the inability of the thyroid to maintain a concentration difference of readily exchangeable iodine between the plasma and the thyroid gland (termed iodine trapping) leading to congenital hypothyroidism (Spitzweg & Morris 2010, Grasberger & Refetoff 2011).
References, PMID: 21543982, 20153805

Steps:

(1) Defective SLC5A5 does not cotransport Na+ with I- from extracellular region to cytosol
Human SLC5A5 encodes the Na+/I- symporter NIS which is localised in the basolateral membrane of thyrocytes facing the bloodstream where it mediates iodide accumulation into these cells. Defects in SLC5A5 can cause hyroid dyshormonogenesis 1 (TDH1; MIM:274400), a disorder characterised by the inability of the thyroid to maintain a concentration difference of readily exchangeable iodine between the plasma and the thyroid gland (termed iodine trapping) leading to congenital hypothyroidism. Mutations in SLC5A5 that can cause TDH1 include T354P, V59E, G395R, C272*, G93R and R124H (Fujiwara et al. 1997, Pohlenz et al. 1997, Kosugi et al. 1998, 1999).
Failed reaction: it does not take place, and no products form. Normal inputs: Na+ + I-
Location: extracellular region
Defective catalyst: SLC5A5 mutants [plasma membrane], lacking its normal sodium:iodide symporter activity
Where:
  I- = iodide
  SLC5A5 mutants = any of SLC5A5 C272*, SLC5A5 G395R, SLC5A5 G93R, SLC5A5 R124H, SLC5A5 T354P, SLC5A5 V59E
References, PMID: 10487695, 9388506, 9745458, 9171822

Members (1): SLC5A5